NSI1 (SGD:S000002433)
Organism: Saccharomyces cerevisiae S288C
Type: Gene Ontology causal activity model

Annotated activities:
- NSI1 has DNA binding [direct assay: PMID 25092870]
- NSI1 acts in termination of RNA polymerase I transcription [mutant phenotype: PMID 22805593]
- NSI1 acts in rDNA heterochromatin formation [mutant phenotype: PMID 22362748]
Other statements:
- NSI1 (located in nucleolus) [high throughput direct assay: PMID 14562095]
- NSI1 (located in rDNA heterochromatin) [direct assay: PMID 22362748]